MYOG: pathway-derived functional interactions
Reactome functional interaction network. Organism: Homo sapiens.

- MYOG acts on [activation, expression control, inhibition] EP300.
- MYOG acts on and is inhibited (-) by [activation, inhibition] HELLS, KLF16, MYCN, SMAD3, SMAD4.
- MYOG is acted on by [expression control] BCL11A, EGR1, JUND, MAX, NANOG, POU5F1, TAF7, TCF12.
- MYOG is functionally linked, without direction, to [expression control, inhibition] SP1.
- MYOG is functionally linked, without direction, to [same complex, shared input] MEF2A, MEF2C, TCF3.
- MYOG is functionally linked, without direction, to [same complex] CTNNB1.
- MYOG is functionally linked, without direction, to [same reaction] RARA, RXRA.